Enzyme: MAP2K1 (mitogen-activated protein kinase kinase 1)
Organism: Homo sapiens
Source: iPTMnet

Substrates (phosphorylation sites) (10):
- CASP9 (caspase 9): T125 (HPRD); PMID 12792650, 18669648
- MYOD1 (myogenic differentiation 1): Y156 (RLIMS-P); PMID 21454680
- ARRB2 (arrestin beta 2): T382 (SIGNOR); PMID 28169830
- MAPK1 (mitogen-activated protein kinase 1): Y187 (HPRD); T185 (neXtProt); Y187 (neXtProt); T185 (SIGNOR); Y187 (SIGNOR); T185 (UniProt); Y187 (UniProt); PMID 16153436, 16497976, 17016520, 17389395, 18452278, 18578522, 18669648, 18691976, 18707149, 19415658, 19651622, 19901323 and 4 more
- MAP2K1 (mitogen-activated protein kinase kinase 1): S304 (HPRD); S298 (neXtProt); Y300 (neXtProt); PMID 8226933, 7873542
- GSK3B (glycogen synthase kinase 3 beta): Y216 (neXtProt); Y216 (SIGNOR); PMID 15020233
- IRS1 (insulin receptor substrate 1): S307 (SIGNOR); PMID 11160134
- MAPK3 (mitogen-activated protein kinase 3): T202 (neXtProt); Y204 (neXtProt); T202 (SIGNOR); Y204 (SIGNOR); T202 (UniProt); Y204 (UniProt); PMID 8226933, 9677429, 18669648
- RPS6KA4 (ribosomal protein S6 kinase A4): S196 (HPRD); S343 (HPRD); S347 (HPRD); S360 (HPRD); T568 (HPRD); T562 (HPRD); PMID 10806207, 18691976, 19651622, 20068231, 16964243
- TAL1 (TAL bHLH transcription factor 1, erythroid differentiation factor): S122 (SIGNOR); PMID 11904294
